i-Antigens (cpd36742) in ModelSEED biochemistry

formula C28H47N2O21R, charge 0; SMILES *O[C@@H]1O[C@H](CO)[C@@H](O[C@@H]2O[C@H](CO)[C@H](O)[C@H](O[C@@H]3O[C@H](CO)[C@@H](O[C@@H]4O[C@H](CO)[C@H](O)[C@H](O)[C@H]4O)[C@H](O)[C@H]3NC(C)=O)[C@H]2O)[C@H](O)[C@H]1NC(C)=O

Synonyms: a beta-D-Gal-(1->4)-beta-D-GlcNAc-(1->3)-beta-D-Gal-(1->4)-beta-D-GlcNAc derivative; a beta-D-Gal-(1->4)-beta-D-GlcNAc-(1->3)-beta-D-Gal-(1->4)-beta-D-GlcNAc-R; a beta-D-galactosyl-(1,4)-N-acetyl-beta-D-glucosaminyl-(1,3)-beta-D-galactosyl-(1,4)-N-acetyl-D-glucosaminyl-[glycoprotein]; a beta-D-galactosyl-(1->4)-N-acetyl-beta-D-glucosaminyl-(1->3)-beta-D-galactosyl-(1->4)-N-acetyl-beta-D-glucosaminyl-R; an i antigen; an i histo-blood group antigen

MetaCyc Lower-case-i-Antigens, i-Antigens; ChEBI 138371

Formed in:
- N-ACETYL-BETA-D-GLUCOSAMINYL-13-ETCETERA + UDP-D-galactopyranose <=> UDP + H+ + i-Antigens (rxn47938)
Consumed in:
- UDP-N-acetylglucosamine + i-Antigens <=> UDP + H+ + CPD-16494 (rxn45065, EC 2.4.1.150)